Candidate Homo sapiens genes, from OCR of the figure and alias matching: EGFR, CES1, KDM5C, HSP90AA1, G6PD, CDK1, EGLN1, PPARD, CA9, LGALS4, PIN1, BCL2L1, PRKCE, CPT1A, STAT3, FDFT1, PRKCH, HDAC3, SLC1A1, FGF2, ADORA3, OPRK1, CDC25A, FBP1, ABCB1, MMP2, ECE1, ATP1A1, OPRM1, LGALS3, HK1, IL2, FOLH1, CYP19A1, NEU3, ADRA1D, TLR4, DRD2, PTPRB, IGF2R, ADRA2A, ADORA1, CA1, PTPN1, SLC22A6, HK2, DRD3, CASP3, DTYMK, HPSE, TRPV1, FABP4, ABCB11, HMGCR, VDR, ADA, KCNH2, PRKCD, PRKCA, PRKCG, HSD11B2, AKR1B1, TLR9, ESR2, ACE, PPARA, FGF1, CHRNA7, KDR, SLC1A2, PTAFR, VEGFA, HTR1B

Caption: Active ingredient-target-pathway network活性成分-靶点-通路网络Red upward arrows indicate LBP; red downward arrows indicate high altitude hypoxic reproductive injury; yellow diamonds indicate the main active components of LBP; green rectangles indicate intersecting targets; blue circles indicate enrichment pathways
Paper: 枸杞多糖改善高原低氧环境雌性大鼠生殖损伤的机制研究. 晓静 张, et al. Sichuan Da Xue Xue Bao Yi Xue Ban. 2024 Nov 20;55(6). PMC11839352, F4
Pathway figure: 枸杞多糖改善高原低氧环境雌性大鼠生殖损伤的机制研究
